Gardenoside Hinders Caspase-1-Mediated Hepatocyte Pyroptosis Through the CTCF/DPP4 Signaling Pathway
Gardenoside Hinders Caspase-1-Mediated Hepatocyte Pyroptosis Through the CTCF/DPP4 Signaling Pathway. Tian Shen, et al. Front Physiol. 2021;12:669202. PMC8455910, F10

Summary diagram showing that gardenoside inhibits the activation of NLRP3 inflammasome and caspase-1-induced pyroptosis via CTCF/DPP4 signaling pathway.

Candidate Homo sapiens genes, from OCR of the figure and alias matching: CTCF, DPP4, NLRP3
